EC 3.5.99.11: 2-aminomuconate deaminase (2-hydroxymuconate-forming)

Class: Hydrolases (EC 3.-.-.-) > Acting on carbon-nitrogen bonds, other than peptide bonds (EC 3.5.-.-) > In other compounds (EC 3.5.99.-)
Reaction catalysed:
- (2Z,4E)-2-aminomuconate + H2O = (2Z,4E)-2-hydroxyhexa-2,4-dienedioate + NH4(+)
Rhea reactions: (2Z,4E)-2-aminomuconate + H2O = (2Z,4E)-2-hydroxyhexa-2,4-dienedioate + NH4(+) (RHEA:49460)
Comments:
- The enzyme, characterized from the bacterium Comamonas testosteroni CNB-1, converts 2-aminomuconate to 2-hydroxyhexa-2,4-dienedioate, unlike the enzymes from Pseudomonas, which produce (3E)-2-oxohex-3-enedioate (see EC 3.5.99.5).
- The enzyme also acts on 2-amino-5-chloromuconate.
- Formerly EC 3.5.1.120.
Pathways recorded on its proteins:
- Xenobiotic degradation; 4-chloronitrobenzene degradation (1)
- Xenobiotic degradation; nitrobenzene degradation (1)

Swiss-Prot proteins (1 in 1 organisms):
- Comamonas testosteroni (Pseudomonas testosteroni): cnbZ (Q09KQ6)
